diazepinylbenzoic acid
Chlorocebus aethiops, Comparative Toxicogenomics Database, MeSH C438269

Interactions in context:
- diazepinylbenzoic acid binds to and results in decreased activity of RXRA protein (PMID 19095448)
- diazepinylbenzoic acid binds to and results in decreased activity of RXRB protein (PMID 19095448)
- diazepinylbenzoic acid binds to and results in decreased activity of RXRG protein (PMID 19095448)
